# glycosyl transferase protein BlmE
KEGG ortholog K16114
Symbol: blmE

Pathways:
* Nonribosomal peptide structures (map01054)

Functional classification:
* KEGG Orthology (KO) > Brite Hierarchies > Protein families: metabolism > Polyketide biosynthesis proteins
* Polyketide biosynthesis proteins > Nonribosomal peptide tailoring proteins > Others

References:
* Du L et al. The biosynthetic gene cluster for the antitumor drug bleomycin from Streptomyces verticillus ATCC15003 supporting functional interactions between nonribosomal peptide synthetases and a polyketide synthase. Chem Biol 7:623-42 (2000) doi:10.1016/S1074-5521(00)00011-9
